Orphenadrine
Rattus norvegicus, Comparative Toxicogenomics Database, MeSH D009966

Orphenadrine affects the expression of mRNA:
- A1bgl1, A2m, Abcb1b, Abcc3, Abcd2, Ablim3, Ace2, Acer3, Acsl5, Acsm3, Adgrg2, Adgrv1, Adh4, Adora1, Adora2a, Adrb2, Akr7a3, Aldh1a1, Alpl, Als2cl, Amigo3, Amotl2, Angptl4, Angptl6, Ankrd9, Ano1, Anxa5, App, Aqp9, Arhgap10, Arhgap22, Arhgef10, Arhgef15, Armcx1, Arrdc2, Atf3, Atp2b2, Atrnl1, Azin2, B3gnt9, B4galt6, Bambi, Bbc3, Bcl6, Bco2, Bhlha15, Bicc1, Bmp4, Btbd7, C1h11orf24, C1qtnf2, Prmt2ip, Ca1, Ca2, Ca3, Calcrl, Card19, Casp2, Cblc, Cbx4, Ccdc68, Ccn1, Ccnd2, Cd24, Cd276, Cd36, Cdc42ep1, Cdh3, Cdr2, Ces2, Cfap68, Cgref1, Chmp4c, Cidea, Cish, Clcf1, Cldn23, Cndp1, Col4a3, Cpt1b, Crat, Crlf2, Cryab, Cryl1, Csmd1, Csrnp1, Cst9l, Ctps1, Ctrb1, Cyp1a1, Cyp2b15, Cyp2b2, Cyp2c12, Cyp2c24, Cyp3a62, Cyp4a1, Cyp4a8, Cyp4b1, Cyp4f37, Cyp4f5, Cyp7a1, Cyp8b1, Cystm1, Cyyr1, Dact2, Defb36, Dip2a, Dll1, Dnhd1, Dpp6, Dppa3l2, Dram1, Dusp1, Dusp10, Dusp13b, Dusp16, Dusp8, Eeig1, Eeig2, Efemp1, Egln3, Egr1, Emilin1, Epha2, Ephb4, Eri2, F8, Fam89a, Fbxo27, Fer1l5, Fgd5, Flt1, Flt4, Fmo1, Fndc5, Fst, Gadd45g, Gdf11, Ggt1, Gimd1, Gipc2, Gmip, Gna14, Gnai1, Gpat3, Gpr17, Gpx2, Gria3, Grik5, Gse1 (PMID 23665939)
- Gstm4, Gstp1, Hal, Hebp2, Hes1, Hgf, Hid1, Hspa1a, Hspa1b, Hycc1, Id1, Id3, Ido2, Ier5, Igfbp1, Ihh, Ikbkg, Il17rb, Il33, Inf2, Ip6k2, Irf7, Irx1, Isg15, Itgb3, Ajuba, Jun, Junb, Ka11, Kank2, Kcnj15, Kcnk5, Klf10, Klhl21, Kmo, Krt10, Krt8, Lag3, Lekr1, Lgals2, Lhx8, Lilrb4, Lin7a, Lmod2, Loxl4, Lpcat4, Lpin2, Lpl, Lrrn4, Ltc4s, Mafb, Magee1, Map1s, Map4k2, Map4k4, Mapk12, Matn4, Mcam, Metap1d, Mex3b, Mex3d, Mfge8, Mid1, Mid1ip1, Midn, Mknk2, Mlxip, Mmd, Mmp12, Mmp15, Mras, Mroh2a, Mst1r, Mtmr7, Mtss2, Mx2, Mybph, Mypop, Myrf, Nat8f2, Ncaph, Ncoa7, Neurl3, Nfkbiz, Nhsl3, Ninj2, Nipal2, Nlrc4, Noct, Nos1ap, Nos3, Npy, Nr1d1, Nrep, Nrg1, Nrxn1, Nupr1, Oat, Ogn, Olr1198, Olr1428, Olr1451, Omd, Or2n1l, Or2y1i, Osgin1, P3h2, P3h4, Panx2, Pbsn, Pcdh12, Pcp4l1, Pcsk9, Pde5a, Pdk4, Pdpn, Per2, Pfkm, Phlda2, Phlda3, Phldb3, Phospho1, Pip5k1c, Plekhf2, Plekhh1, Plin3, Pmepa1, Pmp22, Polg2, Ppm1j, Ppm1k, Ppp1r1a, Prelid2, Prkch, Prlr, Prp2, Prrg4, Prss53, Ptprn, Pvr, Pwwp2b, Rab11fip5, Rab23, Rab3d, Rarg, Rassf1, Rell1, Renbp, Repin1, Resp18 (PMID 23665939)
- Rgs16, Rhbdf2, Rhoc, Rhof, Rmdn2, Rnd1, Sbspon, Scd, Scnn1a, Sdc3, Sdr16c6, Sebox, Serinc2, Serpina7, Sertad1, Setd7, Sgk1, Sh3pxd2b, Shank3, Shisa4, Shroom3, Sidt1, Sinhcaf, Sipa1, Skil, Slc12a4, Slc16a10, Slc16a11, Slc16a14, Slc16a5, Slc16a6, Slc1a4, Slc30a2, Slc35f2, Slc41a1, Slc6a8, Slc7a4, Slc9a7, Smad6, Smtnl2, Snx10, Sort1, Sox18, Sox4, Spc25, Spetex2c, Spetex2f, Spetex2g, Spink9, Spock2, Srcin1, Srd5a1, Stac3, Stard9, Stxbp1, Sult1e1, Syde1, Syngap1, Synj2, Synm, Tbcel, Tead2, Tenm2, Tex13b, Tex36, Them6, Tifa, Tlcd4, Tlnrd1, Tmbim1, Tmem184b, Tmem184c, Tmem200b, Tnfaip2, Tnfrsf11b, Tnfrsf12a, Tnk1, Tns1, Togaram2, Tox3, Tpm1, Traf4, Trim36, Trim54, Trpm2, Trpv2, Tsc22d3, Ttpal, Tuba3a, Uba7, Ugt2a3, Ugt2b1, Unc5b, Unkl, Upp2, Usp18, Slc22a28, Vav2, Vipr1, Vnn1, Vom2r3, Wfdc1, Wipf3, Xpnpep2, Zbtb10, Zbtb42, Zc2hc1a, Zdhhc8, Zfp319, Zfp334, Zfp354a, Zfp36, Zfp36l2, Zfp503, Zfp668 (PMID 23665939)
- Gstm3 (PMID 23665940)
- Nefh (PMID 22954530)

Interactions in context:
- [Orphenadrine co-treated with Diethylnitrosamine] results in increased expression of ABCC2 mRNA (PMID 23665939)
- Orphenadrine promotes the reaction [Diethylnitrosamine results in increased expression of CCND1 mRNA] (PMID 23665939)
- [Orphenadrine co-treated with Diethylnitrosamine] results in increased expression of CYP1A1 mRNA (PMID 23665939)
- Orphenadrine inhibits the reaction [Tetrachlorodibenzodioxin results in increased activity of CYP1A2 protein] (PMID 18493746)
- [Orphenadrine co-treated with Phenobarbital] affects the expression of CYP2B2 mRNA (PMID 23665940)
- [Orphenadrine co-treated with Diethylnitrosamine] results in increased expression of GPX2 mRNA (PMID 23665939)
- [Phenobarbital co-treated with Orphenadrine] affects the expression of GPX2 mRNA (PMID 23665940)
- [Orphenadrine co-treated with Diethylnitrosamine] results in increased expression of GSTM3 mRNA (PMID 23665939)
- [Phenobarbital co-treated with Orphenadrine] affects the expression of GSTM3 mRNA (PMID 23665940)

Effects on cell and tissue processes:
- Orphenadrine affects reactive oxygen species metabolic process, in Liver, Microsomes (PMID 23665940)
- [Orphenadrine co-treated with Diethylnitrosamine] results in increased reactive oxygen species metabolic process, in Liver, Microsomes (PMID 23665939)
- [Orphenadrine co-treated with Phenobarbital] affects reactive oxygen species metabolic process, in Liver, Microsomes (PMID 23665940)
- Proadifen inhibits the reaction [Orphenadrine affects reactive oxygen species metabolic process], in Liver, Microsomes (PMID 23665940)
- Proadifen inhibits the reaction [[Orphenadrine co-treated with Phenobarbital] affects reactive oxygen species metabolic process], in Liver, Microsomes (PMID 23665940)
